Transcription factor: PAX9 (paired box 9)
Species: Homo sapiens
Database: CollecTRI
Content: signed transcription factor to target gene interactions collected from curated and text-mined resources

Activated targets (10):
- BCL2 (BCL2 apoptosis regulator): GEREDB; PMID 18979497
- BMP4 (bone morphogenetic protein 4): ExTRI, GEREDB, NTNU curated; PMID 16651263, 21297014, 21546760, 24173808, 9732271
- CALCA (calcitonin related polypeptide alpha): ExTRI, NTNU curated; PMID 17412341
- CIP2A (cellular inhibitor of PP2A): ExTRI (sign from the factor's usual mode); PMID 17412341
- FGF10 (fibroblast growth factor 10): ExTRI, NTNU curated; PMID 24173808
- MSX1 (msh homeobox 1): ExTRI, NTNU curated; PMID 24173808
- NKX3-2 (NK3 homeobox 2): ExTRI, NTNU curated; PMID 12490554, 15024065
- OSR2 (odd-skipped related transciption factor 2): ExTRI, NTNU curated; PMID 21420399, 24173808
- SHH (sonic hedgehog signaling molecule): ExTRI, NTNU curated (sign from the factor's usual mode); PMID 24173808
- TK1 (thymidine kinase 1): GOA; PMID 14607846
